UBE2D3: innate immunity interactions
Curated in InnateDB. Organism: Homo sapiens.

- Complex of 3 interactors (ubiquitination reaction; BIRC2 as enzyme, DIABLO as enzyme target, UBE2D3 as enzyme). enzymatic study, kidney cell line, PMID 12525502
- Complex of 3 interactors (ubiquitination reaction; BIRC2 as enzyme, UBE2D3 as enzyme). enzymatic study, PMID 12867425
- Complex of 3 interactors (ubiquitination reaction; BIRC3 as enzyme, DIABLO as enzyme target, UBE2D3 as enzyme). enzymatic study, kidney cell line, PMID 12525502
- Complex of 3 interactors (ubiquitination reaction; ITCH as enzyme, MAVS as enzyme target, UBE2D3 as enzyme). enzymatic study, PMID 19881509
- Complex of 3 interactors (ubiquitination; Traip as enzyme, Traip as enzyme target, UBE2D3 as enzyme). enzymatic study, PMID 17544371
- Complex of 3 interactors (ubiquitination; XIAP as enzyme, CASP9 as enzyme target, UBE2D3 as enzyme). ubiquitination reaction, PMID 15749826
- Complex of 3 interactors (ubiquitination; XIAP as enzyme, UBE2D3 as enzyme, CASP9 as enzyme target). ubiquitination reaction, PMID 15749826
- Complex of 4 interactors (physical interaction). ubiquitination reaction, PMID 17460044
- Complex of 4 interactors (ubiquitination reaction; TRIM23 as enzyme, UBA1 as enzyme, UBE2D3 as enzyme). enzymatic study, PMID 20724660
- Complex of 4 interactors (ubiquitination; UBE2D3 as enzyme, RELA as enzyme target). ubiquitination reaction, PMID 10329681
- UBE2D3 interacts with BIRC2 (physical association). anti tag coimmunoprecipitation, kidney cell line, PMID 12525502; affinity chromatography technology, PMID 12525502
- UBE2D3 interacts with BIRC3 (physical association). anti tag coimmunoprecipitation, kidney cell line, PMID 12525502; affinity chromatography technology, PMID 12525502
- UBE2D3 interacts with MYCBP2 (physical association). anti tag coimmunoprecipitation, kidney cell line, PMID 18308511
- Ubiquitination reaction involving UBE2D3 and Traip (ubiquitination). enzymatic study, PMID 17544371